A KEGG ortholog group

Pathways
- Toll and Imd signaling pathway (map04624)

Name of this ortholog: poor Imd response upon knock-in
KEGG ortholog K20701
Symbol: PIRK

Genes in model organisms
- Drosophila melanogaster (fruit fly): pirk

References
- Kleino A et al. Pirk is a negative regulator of the Drosophila Imd pathway. J Immunol 180:5413-22 (2008) PMID:18390723
